XB-ART-1356:Neural and eye-specific defects associated with loss of the imitation switch (ISWI) chromatin remodeler in Xenopus laevis. PMID: 16169710
Organism: Xenopus laevis
Type: Gene Ontology causal activity model

Activities:
1. activity of smarca5.S [loss-of-function mutant phenotype: PMID 16169710]
   is causally upstream of or within lens fiber cell development [loss-of-function mutant phenotype: PMID 16169710]

2. activity of smarca5.S [loss-of-function mutant phenotype: PMID 16169710]
   is causally upstream of or within digestive tract morphogenesis [loss-of-function mutant phenotype: PMID 16169710]

3. activity of smarca5.S [loss-of-function mutant phenotype: PMID 16169710]
   is causally upstream of or within embryonic brain development [loss-of-function mutant phenotype: PMID 16169710]

Gene products: smarca5.S